# CcpA regulon

Organism: Streptococcus dysgalactiae subsp. equisimilis GGS_124
Source: RegPrecise 3
Regulator type: Transcription factor
Size: 157 genes in 68 operons
Method: comparative genomics reconstruction; positions are relative to the first gene's start codon

Regulated operons:
Operon celX-celY-celZ
  Site: AAGAAAACGATTACAA at -79 (score 4.8)
  celX (SDEG_0172): Cellobiose-specific PTS system, IIA component (EC 2.7.1.69)
  celY (SDEG_0173): Cellobiose-specific PTS system, cellobiose-specific IIB component (EC 2.7.1.69)
  celZ (SDEG_0174): Cellobiose-specific PTS system, IIC component (EC 2.7.1.69)
Operon SPy1879
  Site: AGGAAAACGTCTTCTT at -110 (score 3.9)
  SPy1879 (SDEG_1933): Predicted membrane protein
Operon fbp
  Site: AAGAATGCGCTTTCAA at -134 (score 4.8)
  fbp (SDEG_0660): Fructose-1,6-bisphosphatase, Bacillus type (EC 3.1.3.11)
Operon aphA
  Site: ATGATATCGCTTTCAT at -80 (score 4.8)
  aphA (SDEG_1259): Class B acid phosphatase precursor (EC 3.1.3.2)
Operon yhcR
  Site: TTTAAAGCGATTTCAT at -116 (score 4.9)
  yhcR (SDEG_0825): 5'-nucleotidase (EC 3.1.3.5)
Operon eda2-uxaC-uxaC-uxuA-kduD
  Site: AAGATAACGGTTTCAT at -32 (score 4.6)
  eda2 (SDEG_1365): 4-Hydroxy-2-oxoglutarate aldolase (EC 4.1.3.16) / 2-dehydro-3-deoxyphosphogluconate aldolase (EC 4.1.2.14)
  uxaC (SDEG_1364): Uronate isomerase (EC 5.3.1.12)
  uxaC (SDEG_1363): Uronate isomerase (EC 5.3.1.12)
  uxuA (SDEG_1362): Mannonate dehydratase (EC 4.2.1.8)
  kduD (SDEG_1361): D-mannonate oxidoreductase (EC 1.1.1.57)
Operon SDEG_1360-SDEG_1359
  Site: TTGACAGCGTTTTCCA at -67 (score 4.3)
  SDEG_1360: Hydrolase, haloacid dehalogenase-like family
  SDEG_1359: Beta-hexosaminidase (EC 3.2.1.52)
Operon pepQ
  Sites: AAAATTACGCTTTCAA at -151 (score 4); TTGTAACCACTTTCAA at -117 (score 4.3); TTGAAAAAGTTTTCAA at -84 (score 4.6)
  pepQ (SDEG_0544): Xaa-Pro dipeptidase (EC 3.4.13.9)
Operon treP-treA
  Site: TTGCAATCGATTACAA at -111 (score 4.3)
  treP (SDEG_2069): Trehalose-specific PTS system, IIABC components (EC 2.7.1.69)
  treA (SDEG_2068): Trehalose-6-phosphate hydrolase (EC 3.2.1.93)
Operon acoA-acoB
  Site: AAGAAAGCGATTTAAT at -67 (score 4.7)
  acoA (SDEG_1250): Acetoin dehydrogenase E1 component alpha-subunit (EC 1.2.4.-)
  acoB (SDEG_1249): Acetoin dehydrogenase E1 component beta-subunit (EC 1.2.4.-)
Operon phnA
  Site: ATGATAACGTATTCAA at -77 (score 4.5)
  phnA (SDEG_1091): Zn-ribbon-containing protein involved in phosphonate metabolism
Operon typA
  Site: CTGAAAACATTTACAA at -90 (score 4.3)
  typA (SDEG_1513): GTP-binding protein TypA/BipA
Operon pfk-pyk
  Sites: TTGAAAACGGTTTTTC at -100 (score 3.9); ATAAAAACGTTAAATT at -36 (score 4)
  pfk (SDEG_1095): 6-phosphofructokinase (EC 2.7.1.11)
  pyk (SDEG_1094): Pyruvate kinase (EC 2.7.1.40)
Operon rheA
  Sites: ATGAAAACGTGTTATT at -146 (score 4.2); ATTAAAAGGTTTATAA at -53 (score 4)
  rheA (SDEG_1455): Cold-shock DEAD-box protein A
Operon araR-hylZ-bglB
  Site: TTGAAAAGGTTTACAA at -55 (score 4.7)
  araR (SDEG_1589): Arabinoside utilization transcriptional regulator AraR, GntR family
  hylZ (SDEG_1588): Hyaluronoglucosaminidase (EC 3.2.1.35)
  bglB (SDEG_1587): Beta-glucosidase (EC 3.2.1.21)
Operon manL-manM-manN-manO
  Site: GTGAAAACGTTTTAAA at -131 (score 4.4)
  manL (SDEG_1806): PTS system, mannose-specific IIAB components
  manM (SDEG_1807): PTS system, mannose-specific IIC component (EC 2.7.1.69)
  manN (SDEG_1808): PTS system, mannose-specific IID component (EC 2.7.1.69)
  manO (SDEG_1809): Putative regulator of the mannose operon, ManO
Operon nanE-nanU-nanV-nanW-yjgK-SPy0256-nanA-nanK
  Site: TTGAAAACGCTTTATT at -81 (score 4.9)
  nanE (SDEG_1959): N-acetylmannosamine-6-phosphate 2-epimerase (EC 5.1.3.9)
  nanU (SDEG_1958): N-acetylneuraminate ABC transporter, substrate-binding protein
  nanV (SDEG_1957): N-acetylneuraminate ABC transporter, permease protein 1
  nanW (SDEG_1956): N-acetylneuraminate ABC transporter, permease protein 2
  yjgK (SDEG_1955): Conserved hypothetical protein
  SPy0256 (SDEG_1954): Conserved hypothetical protein
  nanA (SDEG_1953): N-acetylneuraminate lyase (EC 4.1.3.3)
  nanK (SDEG_1952): N-acetylmannosamine kinase (EC 2.7.1.60)
Operon sgaT-sgaB-sgaC-sgaH-sgaU-sgaE
  Sites: TTTAAAGAGTTTTAAA at -171 (score 4); TTTAAAACGCTTTCAT at -75 (score 5.1)
  sgaT (SDEG_2013): Ascorbate-specific PTS system, IIC component
  sgaB (SDEG_2012): Ascorbate-specific PTS system, IIB component (EC 2.7.1.69)
  sgaC (SDEG_2011): Ascorbate-specific PTS system, IIA component (EC 2.7.1.-)
  sgaH (SDEG_2010): 3-keto-L-gulonate 6-phosphate decarboxylase (EC 4.1.1.85)
  sgaU (SDEG_2009): L-xylulose 5-phosphate 3-epimerase (EC 5.1.3.-)
  sgaE (SDEG_2008): L-ribulose-5-phosphate 4-epimerase (EC 5.1.3.4)
Operon lacR2
  Site: CGGTAACCGTTTACAA at -173 (score 3.9)
  lacR2 (SDEG_1767): Lactose phosphotransferase system transcriptional regulator LacR, DeoR family
Operon ackA
  Site: TAGAAAACGATTTCAA at -28 (score 4.9)
  ackA (SDEG_0142): Acetate kinase (EC 2.7.2.1)
Operon dhaK-dhaL-dhaM
  Site: ATGAAAGCGTAAACAA at -34 (score 4.4)
  dhaK (SDEG_0556): Phosphoenolpyruvate-dihydroxyacetone phosphotransferase (EC 2.7.1.121), dihydroxyacetone binding subunit DhaK
  dhaL (SDEG_0557): Phosphoenolpyruvate-dihydroxyacetone phosphotransferase (EC 2.7.1.121), ADP-binding subunit DhaL
  dhaM (SDEG_0558): Phosphoenolpyruvate-dihydroxyacetone phosphotransferase (EC 2.7.1.121), subunit DhaM; DHA-specific IIA component
Operon fdhC
  Site: ATGGAAGGGCTTGCAT at -51 (score 4)
  fdhC (SDEG_1466): Predicted formate transporter
Operon pepD2
  Site: GTGAAAGCGTTATCAA at -34 (score 4.4)
  pepD2 (SDEG_2038): Dipeptidase (EC 3.4.-.-)
Operon ascB
  Site: ATGAAAGAGGTTTCAA at 13 (score 4.4)
  ascB (SDEG_1386): 6-phospho-beta-glucosidase (EC 3.2.1.86)
Operon ldh
  Site: CTGGAAGCGTTATCAG at -123 (score 3.9)
  ldh (SDEG_0911): L-lactate dehydrogenase (EC 1.1.1.27)
Operon kduD-kduI-kdgK-kdgA-hyl
  Site: TTTGAACCGTTTTCAT at -99 (score 4.3)
  kduD (SDEG_0650): 2-dehydro-3-deoxy-D-gluconate 5-dehydrogenase (EC 1.1.1.127)
  kduI (SDEG_0651): 5-keto-4-deoxyuronate isomerase (EC 5.3.1.17)
  kdgK (SDEG_0652): 2-dehydro-3-deoxygluconate kinase (EC 2.7.1.45)
  kdgA (SDEG_0653): 2-dehydro-3-deoxyphosphogluconate aldolase (EC 4.1.2.14)
  hyl (SDEG_0654): Hyaluronate lyase precursor (EC 4.2.2.1)
Operon hylD
  Site: TTGAAAGCGCTACAAT at -54 (score 4.3)
  hylD (SDEG_0648): PTS system, hyaluronate-oligosaccharide-specific IIA component (EC 2.7.1.69)
Operon ptsG-rgfB
  Sites: AAGAAAACGCTTTACA at -154 (score 4.4); ATGATAGCGATTACCT at -49 (score 4.1)
  ptsG (SDEG_0222): PTS system glucose-specific EIICBA component (EC 2.7.1.69)
  rgfB (SDEG_0223): Exodeoxyribonuclease III (EC 3.1.11.2)
Operon fbaA
  Site: GAGAAAACGCTTTAAG at -107 (score 4)
  fbaA (SDEG_0336): Fructose-bisphosphate aldolase class II (EC 4.1.2.13)
Operon citN
  Site: TTCTAAGCGCTTTCAT at -56 (score 4.6)
  citN (SDEG_0992): Mg2+/citrate complex secondary transporter
Operon rbsR-rbsK-rbsD-rbsA-rbsB
  Site: AAGAAAACGGTTACAA at -65 (score 4.8)
  rbsR (SDEG_1537): Ribose utilization transcriptional regulator, LacI family
  rbsK (SDEG_1536): Ribokinase (EC 2.7.1.15)
  rbsD (SDEG_1535): Ribose ABC transport system, high affinity permease RbsD (TC 3.A.1.2.1)
  rbsA (SDEG_1534): Ribose ABC transport system, ATP-binding protein RbsA (TC 3.A.1.2.1)
  rbsB (SDEG_1533): Ribose ABC transport system, periplasmic ribose-binding protein RbsB (TC 3.A.1.2.1)
Operon treR
  Site: TTGTAATCGATTGCAA at -115 (score 4.3)
  treR (SDEG_2070): Trehalose utilization transcriptional regulator TreR, GntR family
Operon xylH-apbE
  Site: TGGTAAGCCTTTTCAA at -86 (score 4.1)
  xylH (SDEG_0898): 4-oxalocrotonate tautomerase (EC 5.3.2.-); Xylose transport system permease protein xylH
  apbE (SDEG_0897): Predicted thiamine biosynthesis lipoprotein
Operon lrgA-lrgB
  Site: TAGAAAGCGTTTTATT at -55 (score 4.8)
  lrgA (SDEG_0332): Antiholin-like protein LrgA
  lrgB (SDEG_0333): LrgA-associated membrane protein LrgB
Operon yvaA-glcK-yvaB
  Site: TAGAAAGCGATTCCAT at -42 (score 4.5)
  yvaA (SDEG_1516): Bacterial conserved protein of unknown function (DUF910) family
  glcK (SDEG_1515): Glucokinase (EC 2.7.1.2)
  yvaB (SDEG_1514): Rhodanese-like domain protein
Operon ccpA
  Sites: TTGAAAACTTTTTCAA at -105 (score 4.6); TTGAAAGTGGTTACAA at -72 (score 4.3)
  ccpA (SDEG_0545): Carbon catabolism global transcriptional regulator CcpA, LacI family
Operon malE-malF-malG
  Site: CTGCAAGCGGTTGCAT at -56 (score 3.9)
  malE (SDEG_1296): Maltose/maltodextrin ABC transporter, substrate-binding protein
  malF (SDEG_1297): Maltose/maltodextrin ABC transporter, permease protein 1
  malG (SDEG_1298): Maltose/maltodextrin ABC transporter, permease protein 2
Operon glpK-glpD-glpF
  Site: AAGAAAACGCTTACTA at -32 (score 4.9)
  glpK (SDEG_1742): Glycerol kinase (EC 2.7.1.30)
  glpD (SDEG_1741): Alpha-glycerophosphate oxidase (EC 1.1.3.21)
  glpF (SDEG_1740): Glycerol uptake facilitator protein
Operon malX-dexC-malC-malC-malD-malA
  Site: TTGTAAGCGATTACGA at -178 (score 4.2)
  malX (SDEG_1305): Maltose/maltodextrin ABC transporter, substrate-binding protein
  dexC (SDEG_1304): Neopullulanase (EC 3.2.1.135)
  malC (SDEG_1303): Maltose/maltodextrin ABC transporter, permease protein 1
  malC (SDEG_1302): Maltose/maltodextrin ABC transporter, permease protein 1
  malD (SDEG_1301): Maltose/maltodextrin ABC transporter, permease protein 2
  malA (SDEG_1300): Maltodextrose utilization protein MalA
Operon raiA
  Sites: ATGAAAGCGGTATAAT at -64 (score 4.5); AAGAAAGCGCTTCAAG at -35 (score 4.2)
  raiA (SDEG_1681): Ribosome-associated protein Y
Operon pgm
  Site: ATGAAAGCGGTTAAAA at -34 (score 4.7)
  pgm (SDEG_1043): Phosphoglucomutase (EC 5.4.2.2)
Operon adhB1
  Site: TTGTAAACGGTTACAG at -52 (score 4.5)
  adhB1 (SDEG_0062): Alcohol dehydrogenase (EC 1.1.1.1)
Operon atoB-atoD-atoA-bdhA-bdhP
  Sites: TTTTGAGCGTTTTCTT at -69 (score 4.2); CAGAAAGCGCTTTCTA at -38 (score 4.8)
  atoB (SDEG_1700): 3-ketoacyl-CoA thiolase (EC 2.3.1.16) / Acetyl-CoA acetyltransferase (EC 2.3.1.9)
  atoD (SDEG_1701): Butyrate-acetoacetate CoA-transferase subunit A (EC 2.8.3.9)
  atoA (SDEG_1702): Butyrate-acetoacetate CoA-transferase subunit B (EC 2.8.3.9)
  bdhA (SDEG_1703): D-beta-hydroxybutyrate dehydrogenase (EC 1.1.1.30)
  bdhP (SDEG_1704): D-beta-hydroxybutyrate permease
Operon scrB-scrR
  Site: AAGAAAACGTTTAGTA at -53 (score 4.2)
  scrB (SDEG_1872): Sucrose-6-phosphate hydrolase (EC 3.2.1.26)
  scrR (SDEG_1873): Sucrose operon repressor ScrR, LacI family
Operon gabD
  Site: TTGAAATCGATTTCAA at -56 (score 4.9)
  gabD (SDEG_1202): Succinate-semialdehyde dehydrogenase [NAD] (EC 1.2.1.24); Succinate-semialdehyde dehydrogenase [NADP+] (EC 1.2.1.16)
Operon pabB
  Site: TAGCAACCGCTTTTAT at -24 (score 4.1)
  pabB (SDEG_0217): Para-aminobenzoate synthase component I (EC 4.1.3.-); Anthranilate/para-aminobenzoate synthases component I/ Chorismate binding enzyme, putative
Operon glpF2
  Site: AAGTAAACGTTTTTAT at -103 (score 4.7)
  glpF2 (SDEG_1908): Glycerol uptake facilitator protein
Operon glgB-glgC-glgD-glgA
  Site: TGACAAGCGCTTTCAA at -179 (score 4)
  glgB (SDEG_0719): 1,4-alpha-glucan (glycogen) branching enzyme, GH-13-type (EC 2.4.1.18)
  glgC (SDEG_0720): Glucose-1-phosphate adenylyltransferase (EC 2.7.7.27)
  glgD (SDEG_0721): Glucose-1-phosphate adenylyltransferase (EC 2.7.7.27)
  glgA (SDEG_0722): Glycogen synthase, ADP-glucose transglucosylase (EC 2.4.1.21)
Operon naoX
  Site: TTGGAAGCGTTTTTTG at -68 (score 4.1)
  naoX (SDEG_0909): Predicted NADH oxidase
Operon ptsH-ptsI
  Sites: AAGAAAACGAATAAAA at -167 (score 4); TTGTAAGGGTTATCAT at -58 (score 4.3)
  ptsH (SDEG_1421): Phosphotransferase system, HPr-related protein
  ptsI (SDEG_1420): Phosphoenolpyruvate-protein kinase, PTS system component (EC 2.7.3.9)
Operon pgi
  Sites: TTGAAAACCTTTTCAA at -120 (score 4.8); TAGAAAAGGTTATCAT at -51 (score 4.3)
  pgi (SDEG_1988): Glucose-6-phosphate isomerase (EC 5.3.1.9)
Operon licT-bglP-bglH
  Sites: ATTAAAGCGTTCTCAG at -173 (score 4.2); TTAAACGCGTTTTAAA at 7 (score 3.9)
  licT (SDEG_0582): Beta-glucoside bgl operon transcriptional antiterminator, BglG family
  bglP (SDEG_0583): Beta-glucoside-specific PTS system, IIBCA component (EC 2.7.1.69)
  bglH (SDEG_0584): 6-phospho-beta-glucosidase (EC 3.2.1.86)
Operon fruR-fruB-fruA
  Site: CTGTAACCGATTTCAG at -60 (score 4.1)
  fruR (SDEG_0811): Fructose utilization transcriptional regulator FruR, DeoR family
  fruB (SDEG_0812): 1-phosphofructokinase (EC 2.7.1.56)
  fruA (SDEG_0813): Fructose-specific PTS system, IIABC component (EC 2.7.1.69)
Operon pepX
  Site: ATAAAAACGTTTACTT at -39 (score 4.7)
  pepX (SDEG_1909): Xaa-Pro dipeptidyl-peptidase
Operon ptsA-ptsB-ptsC-ptsD
  Site: TTTAAAACGTTTTCAT at -119 (score 5.1)
  ptsA (SDEG_1215): Predicted mannose/fructose-specific PTS system, IIA component
  ptsB (SDEG_1214): Predicted mannose/fructose-specific PTS system, IIB component
  ptsC (SDEG_1213): Predicted mannose/fructose-specific PTS system, IIC component
  ptsD (SDEG_1212): Predicted mannose/fructose-specific PTS system, IID component
Operon hcaD-hcaR
  Site: AGTAAAACGTTTTCAT at -39 (score 4.5)
  hcaD (SDEG_1739): NADH peroxidase (EC 1.11.1.1)
  hcaR (SDEG_1738): Predicted NADH peroxidase transcriptional regulator
Operon uidB-kdgK2-uidA-uidR
  Site: ATAAAAACGCTTTCAG at -48 (score 4.7)
  uidB (SDEG_1369): Glucuronide permease
  kdgK2 (SDEG_1368): 2-dehydro-3-deoxygluconate kinase (EC 2.7.1.45)
  uidA (SDEG_1367): Beta-glucuronidase (EC 3.2.1.31)
  uidR (SDEG_1366): Transcriptional regulator, GntR family
Operon sagA-sagB-sagC-sagD-sagE-sagF-sagG-sagH-sagI
  Site: AAGAAAGGGTTTACAT at -181 (score 4.6)
  sagA (SDEG_0705): Streptolysin S precursor
  sagB (SDEG_0706): Streptolysin S biosynthesis protein
  sagC (SDEG_0707): Streptolysin S biosynthesis protein
  sagD (SDEG_0708): Streptolysin S biosynthesis protein
  sagE (SDEG_0709): Streptolysin S putative self-immunity protein
  sagF (SDEG_0710): Streptolysin S biosynthesis protein
  sagG (SDEG_0711): Streptolysin S export ABC trasporter, ATP-binding protein
  sagH (SDEG_0712): Streptolysin S export ABC trasporter, permease protein 1
  sagI (SDEG_0713): Streptolysin S export ABC trasporter, permease protein 2
Operon ropA
  Site: TTAAAAACGCTTTAAA at 22 (score 4.7)
  ropA (SDEG_0327): Cell division trigger factor (EC 5.2.1.8)
Operon lctO
  Site: TTGTAAGCGCTCACAA at -43 (score 4.5)
  lctO (SDEG_0467): Lactate 2-monooxygenase (EC 1.13.12.4)
Operon coaA
  Sites: TTTTAAAGGTTTCCAA at -199 (score 3.9); ATGTAAGCACTGTCAA at -32 (score 4.2)
  coaA (SDEG_1052): Pantothenate kinase (EC 2.7.1.33)
Operon SPy1339
  Site: CTGAAAGCGCTTAATG at -54 (score 4.2)
  SPy1339 (SDEG_1320): Dihydrolipoamide acyltransferase
Operon rnc-yibB
  Site: ATGAAAGGGGTTTTTT at -16 (score 4.1)
  rnc (SDEG_0572): Ribonuclease III (EC 3.1.26.3)
  yibB (SDEG_0573): Chromosome segregation ATPase
Operon pulA
  Site: AAGAAAGGCTTTTATT at -86 (score 3.7)
  pulA (SDEG_0237): Pullulanase (EC 3.2.1.41)
Operon celB-celR-celA-SP_0309-celD
  Site: TTGTAAAGGTTTTCTA at -48 (score 4.5)
  celB (SDEG_1401): Cellobiose-specific PTS, component EIIB
  celR (SDEG_1400): Cellobiose utilization transcriptional regulator CelR, BglG family
  celA (SDEG_1399): Cellobiose-specific PTS, component EIIA
  SP_0309 (SDEG_1398): Conserved hypothetical protein
  celD (SDEG_1397): Cellobiose-specific PTS, component EIIC
Operon arcA-SPy1546-arcB
  Site: AAGTAAACGAATACAA at -183 (score 4.2)
  arcA (SDEG_1548): Arginine deiminase (EC 3.5.3.6)
  SPy1546 (SDEG_1547): Predicted acetyltransferase (EC 2.3.1.-)
  arcB (SDEG_1546): Ornithine carbamoyltransferase (EC 2.1.3.3)
Operon msmX-msmY-msmZ
  Sites: ATGAAAAGGCTTTCTA at -77 (score 4.7); ATGAAAGCGCTTGTTA at -10 (score 4.4)
  msmX (SDEG_1583): Multiple sugar ABC transporter, membrane-spanning permease protein MsmF
  msmY (SDEG_1582): Multiple sugar ABC transporter, membrane-spanning permease protein MsmG
  msmZ (SDEG_1581): Multiple sugar ABC transporter, substrate-binding protein
Operon SPy1603-mngB
  Site: TTGTAAACCTTTTCAA at -92 (score 4.7)
  SPy1603 (SDEG_1590): Conserved hypothetical protein
  mngB (SDEG_1591): 2-O-(6-phospho-mannosyl)-D-glycerate hydrolase (EC 3.2.1.170)

Biological process: Global catabolite repression
Effector: Fructose-1,6-bisphosphate; HPr, phosphocarrier protein
Regulator family: LacI
Regulator locus tag: SDEG_0545
Regulog: CcpA - Streptococcaceae
